Gluconeogenesis in Yersinia pestis bv. Antiqua (strain Nepal516)

Class: Carbohydrate biosynthesis

Member: Fructose-1,6-bisphosphatase class 1, gene fbp (YPN_3264), UniProt Q1CEI9, EC 3.1.3.11
  beta-D-fructose 1,6-bisphosphate + H2O = beta-D-fructose 6-phosphate + phosphate [RHEA:11064]
  Cofactors: Mg(2+)
  Location: Cytoplasm
  Evidence for the pathway: by sequence model
Member: Phosphoenolpyruvate carboxykinase (ATP), gene pckA (YPN_3927), UniProt Q1CCM6, EC 4.1.1.49
  oxaloacetate + ATP = phosphoenolpyruvate + ADP + CO2 [RHEA:18617]
  Cofactors: Mn(2+)
  Location: Cytoplasm
  Function: Involved in the gluconeogenesis. Catalyzes the conversion of oxaloacetate (OAA) to phosphoenolpyruvate (PEP) through direct phosphoryl transfer between the nucleoside triphosphate and OAA.
  Evidence for the pathway: by sequence model
Member: Glucose-6-phosphate isomerase, gene pgi (YPN_0023), UniProt Q1CNS4, EC 5.3.1.9
  alpha-D-glucose 6-phosphate = beta-D-fructose 6-phosphate [RHEA:11816]
  Location: Cytoplasm
  Evidence for the pathway: by sequence model
Member: Triosephosphate isomerase, gene tpiA (YPN_3763), UniProt Q1CD40, EC 5.3.1.1
  D-glyceraldehyde 3-phosphate = dihydroxyacetone phosphate [RHEA:18585]
  Location: Cytoplasm
  Evidence for the pathway: by sequence model
